prunin
Homo sapiens, Comparative Toxicogenomics Database, MeSH C506622

Prunin results in decreased activity of protein:
- BACE1 (PMID 31194956)

Effects on cell and tissue processes:
- prunin inhibits the reaction [APP protein alternative form results in decreased cellular metabolic process], in PC12 Cells (PMID 31194956)
